Possible Homo sapiens genes, matched automatically to the figure's text: NR0B2, CAT, CRAT, GLYAT, SLC7A1, TRPV6, HMOX1, GABPA, NFE2L2, GSX1, ROS1, LDHA, LDHB, LDHC

Caption: Diagram of the possible signaling pathway of SHP that protects against ethanol‐induced LO2 cell injury
Paper: Protective Effects of Polysaccharides From Sargassum hemiphyllum (Turner) C. Agardh Against Alcohol‐Induced LO2 Cell Damage. Yuxuan Liang, et al. Food Sci Nutr. 2024 Dec;12(12). PMC11666916, F7
Pathway figure: Protective Effects of Polysaccharides From Sargassum hemiphyllum (Turner) C. Agardh Against Alcohol‐Induced LO2 Cell Damage
